MNXR205637: reaction in the MetaNetX namespace

Reaction: alpha-[3-(Nitrosoamino)propyl]-3-pyridinemethanol (MNXM10644) = No description (MNXM1581530) + 1-(3-Pyridinyl)-1,4-butanediol (MNXM9553)
Not balanced or not checked.

The same reaction in each source database:
- VMH HMR_7075: Alpha-[3-(Nitrosoamino)Propyl]-3-Pyridinemethanol => M02589 + 1-(3-Pyridinyl)-1,4-Butanediol
